Organism: Homo sapiens

Components:
TRAPPC3 (Trafficking protein particle complex subunit 3, UniProt O43617)
TRAPPC6A (Trafficking protein particle complex subunit 6A, UniProt O75865)
TRAPPC2B (Trafficking protein particle complex subunit 2B, UniProt P0DI82)
TRAPPC11 (Trafficking protein particle complex subunit 11, UniProt Q7Z392)
TRAPPC5 (Trafficking protein particle complex subunit 5, UniProt Q8IUR0)
TRAPPC12 (Trafficking protein particle complex subunit 12, UniProt Q8WVT3)
TRAPPC2L (Trafficking protein particle complex subunit 2-like protein, UniProt Q9UL33)
TRAPPC4 (Trafficking protein particle complex subunit 4, UniProt Q9Y296)
TRAPPC8 (Trafficking protein particle complex subunit 8, UniProt Q9Y2L5)
TRAPPC1 (Trafficking protein particle complex subunit 1, UniProt Q9Y5R8)

Disease: Colorectal cancer [MONDO:0005575]: A primary or metastatic malignant neoplasm that affects the colon or rectum.
PDB structures: 2c0j
Evidence: biological system reconstruction evidence based on inference from background scientific knowledge used in manual assertion (ECO:0005547)
References: PMID 24917561, PMID 27066478

Complex: TRAPP III complex, TRAPPC2B variant
Complex Portal accession: CPX-6903
Also called: Transport protein particle III complex; TRAPP-III complex

Multimeric vesicle tethering complex involved in vesicle transport between endoplasmic reticulum and Golgi compartments and in the regulation of COPII vesicle coating. Acts as guanine exchange factors towards RAB1 (P62820) and RabE/Rab11 (P62491). TRAPPC4 has been implicated in tumorigenesis of colorectal cancer.

Properties: Evolutionary conserved complex and originally described in yeast, where three TRAPP complexes are known to exist: TRAPPI (CPX-1940), TRAPPII (CPX-1939) and TRAPPIII (CPX-1383). In mammals only TRAPPII (CPX-4749, CPX-6902) and TRAPPIII (this and CPX-4750) exist, they share a common core subcomplex (also called TRAPPI) formed by TRAPPC1, TRAPPC2B, TRAPPC2L, TRAPPC3, TRAPPC4 and TRAPPC5.

Gene Ontology: guanyl-nucleotide exchange factor activity (GO:0005085); TRAPPIII protein complex (GO:1990072); endoplasmic reticulum to Golgi vesicle-mediated transport (GO:0006888); vesicle tethering (GO:0099022); cytoplasm (GO:0005737); COPII vesicle coating (GO:0048208)